IL13RA2-mediated alternative IL13 pathway leading to TGFB1 production (Human)
GO-CAM causal activity model. Organism: Homo sapiens.
Gene products: FOSL2, IL13, IL13RA2, JUN, TGFB1

Steps, upstream to downstream:
1. cytokine activity, enabled by IL13 [PMID 8096327]
   input: IL13RA2 [PMID 16327802]
   occurs in: extracellular region [PMID 16275384]
   part of: interleukin-13-mediated signaling pathway [PMID 8096327]
   directly positively regulates (+) step 2 (IL13RA2 cytokine receptor activity) [PMID 8096327]

2. cytokine receptor activity, enabled by IL13RA2 [PMID 16327802]
   occurs in: plasma membrane [PMID 18694590]
   part of: interleukin-13-mediated signaling pathway [PMID 16327802]
   directly positively regulates (+) step 3 (transcription factor AP-1 complex DNA-binding transcription factor activity, RNA polymerase II-specific) [PMID 16327802]
   indirectly negatively regulates (-) step 3 (transcription factor AP-1 complex DNA-binding transcription factor activity, RNA polymerase II-specific) [PMID 16327802]

3. DNA-binding transcription factor activity, RNA polymerase II-specific, enabled by transcription factor AP-1 complex (made of FOSL2, JUN) [PMID 16327802]
   input: TGFB1 [PMID 16327802]
   occurs in: nucleus [PMID 16327802]
   part of: transforming growth factor beta1 production [PMID 16327802]
   indirectly positively regulates (+) step 4 (TGFB1 cytokine activity) [PMID 16327802]

4. cytokine activity, enabled by TGFB1 [PMID 32644293]
   occurs in: extracellular region [PMID 32644293]
   part of: transforming growth factor beta receptor signaling pathway [PMID 11157754]